MNXR153269: coprogen Fe-loading reaction (spontaneaous)

Reaction: desferricoprogen (MNXM1107862) + Fe(3+) (MNXM1370984) = 3 H(+) (MNXM1) + coprogen (MNXM726881)
Mass and charge balanced.
Compounds:
- desferricoprogen (MNXM1107862; chebi:83125), C35H56N6O13, charge 0, SMILES CC(=O)N[C@@H](CCCN(O)C(=O)/C=C(\C)CCO)C(=O)OCC/C(C)=C/C(=O)N(O)CCC[C@@H]1NC(=O)[C@H](CCCN(O)C(=O)/C=C(\C)CCO)NC1=O
- Fe(3+) (MNXM1370984; chebi:29034), Fe, charge 3, SMILES [Fe+3]
- H(+) (MNXM1; mnx:PROTON), H, charge 1, SMILES [H+]
- coprogen (MNXM726881; seedM:cpd15437), C35H53FeN6O13, charge 0, SMILES CC(=O)N[C@@H](CCCN([O-])C(=O)/C=C(\C)CCO)C(=O)OCC/C(C)=C/C(=O)N([O-])CCC[C@@H]1NC(=O)[C@H](CCCN([O-])C(=O)/C=C(\C)CCO)NC1=O.[Fe+3]

The same reaction in each source database:
- ModelSEED rxn08246 (coprogen Fe-loading reaction (spontaneaous); CPGNexs): Fe+3 + coprogen unloaded (no Fe(III)) = coprogen
